Probable transaldolase (gene TAL, UniProt A6L5J5, HMDBP12841)

Organism: Phocaeicola vulgatus ATCC 8482
EC: 2.2.1.2
Specific function: Transaldolase is important for the balance of metabolites in the pentose-phosphate pathway.
Domains: Transaldolase (PF00923)

Associated metabolites:
D-Erythrose

Pathways:
Biosynthesis of amino acids (map01230); Biosynthesis of secondary metabolites (map01110); Carbon metabolism (map01200); Microbial metabolism in diverse environments (map01120); Pentose phosphate pathway (map00030)

Gene Ontology:
Biological process: pentose-phosphate shunt; carbohydrate metabolic process
Cellular component: cytoplasm
Molecular function: aldehyde-lyase activity; sedoheptulose-7-phosphate:D-glyceraldehyde-3-phosphate glyceronetransferase activity

References:
PMID 17579514